iYS854: Lipid Metabolism (part 2 of 2)
Organism: Staphylococcus aureus subsp. aureus USA300_TCH1516
166 reactions and 46 genes.

85. 15-methyl-3-hydroxy-hexa-decanoyl-ACP hydro-lyase (15M3HEXDA)
   15-methyl-3-hydroxy-hexa-decanoyl-ACP -> 15-methyl-trans-hexa-dec-2-enoyl-ACP + H2O  (cytosol)
   Genes: USA300HOU_RS11335

86. 15-methyl-trans-hexa-dec-2-enoyl-ACP NAD oxidoreductase A-specific (15MTHACP)
   15-methyl-trans-hexa-dec-2-enoyl-ACP + H+ + Nicotinamide adenine dinucleotide phosphate - reduced -> 15-methyl-hexa-decanoyl-ACP + Nicotinamide adenine dinucleotide phosphate  (cytosol)
   Genes: USA300HOU_RS05010

87. 15-methyl-hexa-decanoyl-ACP C-acyltransferase decarboxylating (15MHDAAD)
   15-methyl-hexa-decanoyl-ACP + H+ + Malonyl-[acyl-carrier protein] -> 17-methyl-3-oxo-hexa-decanoyl-ACP + Acyl carrier protein + CO2  (cytosol)
   Genes: USA300HOU_RS04875 and USA300HOU_RS04880

88. 17-methyl-3-hydroxy-hexa-decanoyl-ACP hydro-lyase (17M3OHO)
   17-methyl-3-oxo-hexa-decanoyl-ACP + H+ + Nicotinamide adenine dinucleotide phosphate - reduced -> 17-methyl-3-hydroxy-hexa-decanoyl-ACP + Nicotinamide adenine dinucleotide phosphate  (cytosol)
   Genes: USA300HOU_RS06185

89. 17-methyl-3-hydroxy-hexa-decanoyl-ACP hydro-lyase (17M3HDEC)
   17-methyl-3-hydroxy-hexa-decanoyl-ACP -> 17-methyl-trans-hexa-dec-2-enoyl-ACP + H2O  (cytosol)
   Genes: USA300HOU_RS11335

90. 17-methyl-trans-hexa-dec-2-enoyl-ACP NAD (17MTHEAO)
   17-methyl-trans-hexa-dec-2-enoyl-ACP + H+ + Nicotinamide adenine dinucleotide phosphate - reduced -> 17-methyl-hexa-decanoyl-ACP + Nicotinamide adenine dinucleotide phosphate  (cytosol)
   Genes: USA300HOU_RS05010

91. Acetyl-CoA ACP transacylase (ACOATA), EC 2.3.1.180, 2.3.1.85, 2.3.1.86, 2.3.1.179, 2.3.1.-, 2.3.1.38, 2.3.1.41
   Acyl carrier protein + Acetyl-CoA <-> Acetyl-ACP + Coenzyme A  (cytosol)
   Genes: USA300HOU_RS04875 and USA300HOU_RS04880
   KEGG R01624; MetaNetX MNXR95376

92. Beta-ketoacyl-ACP synthase (KAS14), EC 2.3.1.180, 2.3.1.85, 2.3.1.86, 2.3.1.179, 2.3.1.-, 2.3.1.41
   Acetyl-ACP + H+ + Malonyl-[acyl-carrier protein] -> Acyl carrier protein + Acetoacetyl-ACP + CO2  (cytosol)
   Genes: USA300HOU_RS04875 and USA300HOU_RS04880
   KEGG R04355; MetaNetX MNXR100912

93. Tetradecanoyl-ACP acyl-carrier-protein transferase (TDACPT)
   Coenzyme A + Myristoyl-ACP (n-C14:0ACP) <-> Acyl carrier protein + Tetradecanoyl-CoA (n-C14:0CoA)  (cytosol)
   Genes: USA300HOU_RS06180

94. Glycerol-3-phosphate: acyl-coa acyltransferase C14:0 (G3PAT140_c), EC 2.3.1.15
   Glycerol 3-phosphate + Tetradecanoyl-CoA (n-C14:0CoA) -> 1-tetradecanoyl-sn-glycerol 3-phosphate + Coenzyme A  (cytosol)
   Genes: USA300HOU_RS06885 and (USA300HOU_RS06170 or USA300HOU_RS06175)

95. 3R-3-Hydroxybutanoyl-acyl-carrier protein NADP oxidoreductase (3HOXTPP)
   Nicotinamide adenine dinucleotide phosphate + R-3-Hydroxybutanoyl-acyl-carrier protein <-> Acetoacetyl-ACP + H+ + Nicotinamide adenine dinucleotide phosphate - reduced  (cytosol)
   Genes: USA300HOU_RS06185

96. 3-oxoacyl-[acyl-carrier-protein] synthase (n-C12:0) (3OAS120_2)
   Decanoyl-ACP (n-C10:0ACP) + H+ + Malonyl-[acyl-carrier protein] -> 3-oxododecanoyl-acp + Acyl carrier protein + CO2  (cytosol)
   Genes: USA300HOU_RS04875 and USA300HOU_RS04880

97. 3-oxoacyl-[acyl-carrier-protein] reductase (n-C12:0) (3OAR120_2)
   (R)-3-Hydroxydodecanoyl-[acyl-carrier protein] + Nicotinamide adenine dinucleotide phosphate <-> 3-oxododecanoyl-acp + H+ + Nicotinamide adenine dinucleotide phosphate - reduced  (cytosol)
   Genes: USA300HOU_RS06185

98. 3-oxoacyl-[acyl-carrier-protein] synthase (n-C14:0) (3OAS140), EC 2.3.1.86
   Dodecanoyl-ACP (n-C12:0ACP) + H+ + Malonyl-[acyl-carrier protein] -> 3-Oxotetradecanoyl-[acyl-carrier protein] + Acyl carrier protein + CO2  (cytosol)
   Genes: USA300HOU_RS04880
   MetaNetX MNXR94957

99. 3-oxoacyl-[acyl-carrier-protein] reductase (n-C14:0) (3OAR140), EC 2.3.1.86, 2.3.1.-, 2.3.1.85, 1.1.1.100
   3-Oxotetradecanoyl-[acyl-carrier protein] + H+ + Nicotinamide adenine dinucleotide phosphate - reduced <-> (R)-3-Hydroxytetradecanoyl-[acyl-carrier protein] + Nicotinamide adenine dinucleotide phosphate  (cytosol)
   Genes: USA300HOU_RS06185
   KEGG R04566; MetaNetX MNXR94944

100. 3-hydroxyacyl-[acyl-carrier-protein] dehydratase (n-C14:0) (3HAD140), EC 2.3.1.85, 2.3.1.86, 4.2.1.61, 4.2.1.59, 2.3.1.-
   (R)-3-Hydroxytetradecanoyl-[acyl-carrier protein] -> H2O + Trans-Tetradec-2-enoyl-[acyl-carrier protein]  (cytosol)
   Genes: USA300HOU_RS11335
   KEGG R04568; MetaNetX MNXR94879

101. Enoyl-[acyl-carrier-protein] reductase (NADPH) (n-C14:0) (EAR140y), EC 2.3.1.86
   H+ + Nicotinamide adenine dinucleotide phosphate - reduced + Trans-Tetradec-2-enoyl-[acyl-carrier protein] -> Myristoyl-ACP (n-C14:0ACP) + Nicotinamide adenine dinucleotide phosphate  (cytosol)
   Genes: USA300HOU_RS05010
   MetaNetX MNXR97852

102. 3-oxoacyl-[acyl-carrier-protein] synthase (n-C16:0) (3OAS160_2)
   H+ + Malonyl-[acyl-carrier protein] + Myristoyl-ACP (n-C14:0ACP) -> 3-oxohexadecanoyl-acp + Acyl carrier protein + CO2  (cytosol)
   Genes: USA300HOU_RS04875 and USA300HOU_RS04880

103. 3-oxoacyl-[acyl-carrier-protein] reductase (n-C16:0) (3OAR160_2)
   R-3-hydroxypalmitoyl-acyl-carrierprotein- + Nicotinamide adenine dinucleotide phosphate <-> 3-oxohexadecanoyl-acp + H+ + Nicotinamide adenine dinucleotide phosphate - reduced  (cytosol)
   Genes: USA300HOU_RS06185

104. Glycerol-3-phosphate acyltransferase (C14:0) (G3PAT140), EC 2.3.1.15
   Glycerol 3-phosphate + Myristoyl-ACP (n-C14:0ACP) -> 1-tetradecanoyl-sn-glycerol 3-phosphate + Acyl carrier protein  (cytosol)
   Genes: USA300HOU_RS06885 and (USA300HOU_RS06170 or USA300HOU_RS06175)
   MetaNetX MNXR99855

105. 3-oxoacyl-[acyl-carrier-protein] synthase (n-C20:0) (3OAS200)
   H+ + Malonyl-[acyl-carrier protein] + Octodecanoyl-ACP -> 3-Oxo-veganoyl-ACP + Acyl carrier protein + CO2  (cytosol)
   Genes: USA300HOU_RS04875 and USA300HOU_RS04880

106. 3-Hydroxydodecanoyl-ACP NADP oxidoreductase (3OAR200)
   3-Oxo-veganoyl-ACP + H+ + Nicotinamide adenine dinucleotide phosphate - reduced -> 3-Hydroxyveganoyl-ACP + Nicotinamide adenine dinucleotide phosphate  (cytosol)
   Genes: USA300HOU_RS06185

107. 3-hydroxyacyl-[acyl-carrier-protein] dehydratase (n-C20:0) (3HAD200)
   3-Hydroxyveganoyl-ACP -> H2O + Trans-veg-2-enoyl-ACP  (cytosol)
   Genes: USA300HOU_RS11335

108. Enoyl-[acyl-carrier-protein] reductase (NADH) (n-C20-:0) (EAR200x)
   H+ + Nicotinamide adenine dinucleotide phosphate - reduced + Trans-veg-2-enoyl-ACP -> Nicotinamide adenine dinucleotide phosphate + Veganoyl-ACP  (cytosol)
   Genes: USA300HOU_RS05010

109. 3-oxoacyl-[acyl-carrier-protein] synthase (n-C6:0) (3OAS60), EC 2.3.1.86
   Butyryl-ACP (n-C4:0ACP) + H+ + Malonyl-[acyl-carrier protein] -> 3-Oxohexanoyl-[acyl-carrier protein] + Acyl carrier protein + CO2  (cytosol)
   Genes: USA300HOU_RS04875 and USA300HOU_RS04880
   MetaNetX MNXR94963

110. 3-oxoacyl-[acyl-carrier-protein] reductase (n-C6:0) (3OAR60), EC 2.3.1.86, 2.3.1.-, 2.3.1.85, 1.1.1.100
   3-Oxohexanoyl-[acyl-carrier protein] + H+ + Nicotinamide adenine dinucleotide phosphate - reduced <-> (R)-3-Hydroxyhexanoyl-[acyl-carrier protein] + Nicotinamide adenine dinucleotide phosphate  (cytosol)
   Genes: USA300HOU_RS06185
   KEGG R04953; MetaNetX MNXR94952

111. 3-hydroxyacyl-[acyl-carrier-protein] dehydratase (n-C6:0) (3HAD60), EC 2.3.1.85, 4.2.1.58, 2.3.1.86, 4.2.1.59, 2.3.1.-
   (R)-3-Hydroxyhexanoyl-[acyl-carrier protein] -> H2O + Trans-Hex-2-enoyl-[acyl-carrier protein]  (cytosol)
   Genes: USA300HOU_RS11335
   KEGG R04954; MetaNetX MNXR94887

112. Enoyl-[acyl-carrier-protein] reductase (NADPH) (n-C6:0) (EAR60y), EC 2.3.1.86
   H+ + Nicotinamide adenine dinucleotide phosphate - reduced + Trans-Hex-2-enoyl-[acyl-carrier protein] -> Hexanoyl-ACP (n-C6:0ACP) + Nicotinamide adenine dinucleotide phosphate  (cytosol)
   Genes: USA300HOU_RS05010
   MetaNetX MNXR97866

113. 3-oxoacyl-[acyl-carrier-protein] synthase (n-C8:0) (3OAS80_2)
   H+ + Hexanoyl-ACP (n-C6:0ACP) + Malonyl-[acyl-carrier protein] -> 3-oxooctanoyl-acp + Acyl carrier protein + CO2  (cytosol)
   Genes: USA300HOU_RS04875 and USA300HOU_RS04880

114. 3-oxoacyl-[acyl-carrier-protein] reductase (n-C8:0) (3OAR80_2)
   R-3-Hydroxyoctanoyl-acyl-carrier protein + Nicotinamide adenine dinucleotide phosphate <-> 3-oxooctanoyl-acp + H+ + Nicotinamide adenine dinucleotide phosphate - reduced  (cytosol)
   Genes: USA300HOU_RS06185

115. 3-Oxooctodecanoyl-ACP malonyl-acyl-carrier-protein C-acyltransferase decarboxylating (3OXDAM)
   H+ + Hexadecanoyl-acp + Malonyl-[acyl-carrier protein] -> 3-Oxooctodecanoyl-ACP + Acyl carrier protein + CO2  (cytosol)
   Genes: USA300HOU_RS04875 and USA300HOU_RS04880

116. 3-Hydroxyoctodecanoyl-ACP NADP oxidoreductase (3HAOR)
   3-Oxooctodecanoyl-ACP + H+ + Nicotinamide adenine dinucleotide phosphate - reduced <-> 3-Hydroxyoctodecanoyl-ACP + Nicotinamide adenine dinucleotide phosphate  (cytosol)
   Genes: USA300HOU_RS06185

117. Trans-Octodec-2-enoyl-ACP hydro-lyase (TRO2EHL)
   3-Hydroxyoctodecanoyl-ACP <-> H2O + Trans-Octodec-2-enoyl-ACP  (cytosol)
   Genes: USA300HOU_RS11335

118. Trans-Octodec-2-enoyl-ACP NAD oxidoreductase A-specific (TRO2EAO)
   H+ + Nicotinamide adenine dinucleotide phosphate - reduced + Trans-Octodec-2-enoyl-ACP -> Nicotinamide adenine dinucleotide phosphate + Octodecanoyl-ACP  (cytosol)
   Genes: USA300HOU_RS05010

119. 3-oxoacyl-[acyl-carrier-protein] synthase (n-C10:0) (3OAS100), EC 2.3.1.86
   H+ + Malonyl-[acyl-carrier protein] + Octanoyl-ACP (n-C8:0ACP) -> 3-Oxodecanoyl-[acyl-carrier protein] + Acyl carrier protein + CO2  (cytosol)
   Genes: USA300HOU_RS04875 and USA300HOU_RS04880
   MetaNetX MNXR94954

120. 3-oxoacyl-[acyl-carrier-protein] reductase (n-C10:0) (3OAR100), EC 2.3.1.86, 2.3.1.-, 2.3.1.85, 1.1.1.100
   3-Oxodecanoyl-[acyl-carrier protein] + H+ + Nicotinamide adenine dinucleotide phosphate - reduced <-> (R)-3-Hydroxydecanoyl-[acyl-carrier protein] + Nicotinamide adenine dinucleotide phosphate  (cytosol)
   Genes: USA300HOU_RS06185
   KEGG R04534; MetaNetX MNXR94941

121. 3-hydroxyacyl-[acyl-carrier-protein] dehydratase (n-C10:0) (3HAD100), EC 2.3.1.85, 4.2.1.58, 4.2.1.60, 2.3.1.86, 4.2.1.61, 4.2.1.59, 2.3.1.-
   (R)-3-Hydroxydecanoyl-[acyl-carrier protein] -> H2O + Trans-Dec-2-enoyl-[acyl-carrier protein]  (cytosol)
   Genes: USA300HOU_RS11335
   KEGG R04535; MetaNetX MNXR94876

122. Enoyl-[acyl-carrier-protein] reductase (NADPH) (n-C10:0) (EAR100y), EC 2.3.1.86
   H+ + Nicotinamide adenine dinucleotide phosphate - reduced + Trans-Dec-2-enoyl-[acyl-carrier protein] -> Decanoyl-ACP (n-C10:0ACP) + Nicotinamide adenine dinucleotide phosphate  (cytosol)
   Genes: USA300HOU_RS05010
   MetaNetX MNXR97846

123. Beta-ketoacyl-ACP synthase (2) (KAS15), EC 2.3.1.180
   Acetyl-CoA + H+ + Malonyl-[acyl-carrier protein] -> Acetoacetyl-ACP + CO2 + Coenzyme A  (cytosol)
   Genes: USA300HOU_RS04875 and USA300HOU_RS04880
   KEGG R10707; MetaNetX MNXR100913

124. 3-hydroxy-myristoyl-ACP synthesis (KAS16)
   Dodecanoyl-ACP (n-C12:0ACP) + 2 H+ + Malonyl-[acyl-carrier protein] + Nicotinamide adenine dinucleotide phosphate - reduced -> (R)-3-Hydroxytetradecanoyl-[acyl-carrier protein] + Acyl carrier protein + CO2 + Nicotinamide adenine dinucleotide phosphate  (cytosol)
   Genes: (USA300HOU_RS13400 or USA300HOU_RS06185) and (USA300HOU_RS04875 and USA300HOU_RS04880)
   MetaNetX MNXR100914

125. Malonyl-ACP decarboxylase (MACPD), EC 4.1.1.87
   H+ + Malonyl-[acyl-carrier protein] -> Acetyl-ACP + CO2  (cytosol)
   Genes: USA300HOU_RS04880
   KEGG R09482; MetaNetX MNXR101327

126. 3R-3-Hydroxybutanoyl-acyl-carrier-protein hydro-lyase (3HACPH)
   R-3-Hydroxybutanoyl-acyl-carrier protein <-> But-2-enoyl-[acyl-carrier protein] + H2O  (cytosol)
   Genes: USA300HOU_RS11335

127. Enoyl-[acyl-carrier-protein] reductase (NADPH) (n-C4:0) (EAR40y), EC 2.3.1.86
   But-2-enoyl-[acyl-carrier protein] + H+ + Nicotinamide adenine dinucleotide phosphate - reduced -> Butyryl-ACP (n-C4:0ACP) + Nicotinamide adenine dinucleotide phosphate  (cytosol)
   Genes: USA300HOU_RS05010
   MetaNetX MNXR97864

128. 3-hydroxyacyl-[acyl-carrier-protein] dehydratase (n-C12:0) (3HAD120), EC 2.3.1.85, 4.2.1.58, 4.2.1.60, 2.3.1.86, 4.2.1.61, 4.2.1.59, 2.3.1.-
   (R)-3-Hydroxydodecanoyl-[acyl-carrier protein] -> H2O + Trans-Dodec-2-enoyl-[acyl-carrier protein]  (cytosol)
   Genes: USA300HOU_RS11335
   KEGG R04965; MetaNetX MNXR94877

129. Enoyl-[acyl-carrier-protein] reductase (NADPH) (n-C12:0) (EAR120y), EC 2.3.1.86
   H+ + Nicotinamide adenine dinucleotide phosphate - reduced + Trans-Dodec-2-enoyl-[acyl-carrier protein] -> Dodecanoyl-ACP (n-C12:0ACP) + Nicotinamide adenine dinucleotide phosphate  (cytosol)
   Genes: USA300HOU_RS05010
   MetaNetX MNXR97848

130. 3-hydroxyacyl-[acyl-carrier-protein] dehydratase (n-C16:0) (3HAD160_2)
   R-3-hydroxypalmitoyl-acyl-carrierprotein- -> H2O + Trans-Hexadec-2-enoyl-[acyl-carrier protein]  (cytosol)
   Genes: USA300HOU_RS11335

131. Hexadecanoyl-acyl-carrier protein malonyl-CoA (HEDMC)
   H+ + Nicotinamide adenine dinucleotide phosphate - reduced + Trans-Hexadec-2-enoyl-[acyl-carrier protein] -> Hexadecanoyl-acp + Nicotinamide adenine dinucleotide phosphate  (cytosol)
   Genes: USA300HOU_RS05010

132. Acetyl-CoA C-acyltransferase (decanoyl-CoA) (r) (ACACT5r), EC 2.3.1.9
   Acetyl-CoA + Decanoyl-CoA (n-C10:0CoA) <-> 3-Oxododecanoyl-CoA + Coenzyme A  (cytosol)
   Genes: USA300HOU_RS01190 or USA300HOU_RS03015
   MetaNetX MNXR95199

133. 3-hydroxyacyl-[acyl-carrier-protein] dehydratase (n-C8:0) (3HAD80_2)
   R-3-Hydroxyoctanoyl-acyl-carrier protein -> H2O + Trans-Oct-2-enoyl-[acyl-carrier protein]  (cytosol)
   Genes: USA300HOU_RS11335

134. Enoyl-[acyl-carrier-protein] reductase (NADPH) (n-C8:0) (EAR80y), EC 2.3.1.86
   H+ + Nicotinamide adenine dinucleotide phosphate - reduced + Trans-Oct-2-enoyl-[acyl-carrier protein] -> Nicotinamide adenine dinucleotide phosphate + Octanoyl-ACP (n-C8:0ACP)  (cytosol)
   Genes: USA300HOU_RS05010
   MetaNetX MNXR97868

135. Fatty-acyl-ACP hydrolase (FA80ACPHi), EC 3.1.2.21
   H2O + Octanoyl-ACP (n-C8:0ACP) -> Acyl carrier protein + H+ + Octanoate (n-C8:0)  (cytosol)
   Genes: USA300HOU_RS08185
   MetaNetX MNXR99125

136. Biotin-carboxyl-carrier-protein carbon-dioxide ligase ADP-forming (BTCCPL)
   ATP + Holo-carboxylase + Bicarbonate -> ADP + Carboxybiotin-carboxyl-carrier protein + H+ + Phosphate  (cytosol)
   Genes: USA300HOU_RS08160 and USA300HOU_RS08155 and USA300HOU_RS07450

137. S-2-methylbutanoyl-CoA enzyme N6-dihydrolipoyllysine (BKDC1)
   S-(2-Methylbutanoyl)-dihydrolipoamide + Coenzyme A <-> 2-Methylbutanoyl-CoA + Dihydrolipoamide  (cytosol)
   Genes: USA300HOU_RS08100

138. Acyl CoA dehydrogenase  2 methylbutnoyl CoA (ACOAD20), EC 1.3.99.2
   2 2-Methylbutanoyl-CoA + O2 -> 2 Trans-2-Methylbut-2-enoyl-CoA + 2 H2O  (cytosol)
   Genes: USA300HOU_RS12370
   MetaNetX MNXR95309

139. 2-methylpropanoyl-CoA enzyme N6-dihydrolipoyllysine (AT_MBD2)
   Dihydrolipoamide + Isobutyryl-CoA <-> S-(2-Methylpropanoyl)-dihydrolipoamide + Coenzyme A  (cytosol)
   Genes: USA300HOU_RS08100

140. D Fructose 1 phosphate D glyceraldehyde 3 phosphate lyase (FBA2), EC 4.1.2.13
   D-Fructose 1-phosphate <-> Dihydroxyacetone phosphate + D-Glyceraldehyde  (cytosol)
   Genes: USA300HOU_RS11470
   Rhea 30851, 30853; KEGG R02568; MetaNetX MNXR99460

141. Alkaline phosphatase (ALKP_1)
   Dihydroxyacetone phosphate + H2O -> Dihydroxyacetone + H+ + Phosphate  (cytosol)
   Genes: USA300HOU_RS14280

142. Glycerol 3 phosphate dehydrogenase  NAD (G3PD1ir), EC 1.1.1.8, 1.1.1.94
   Dihydroxyacetone phosphate + H+ + Nicotinamide adenine dinucleotide - reduced <-> Glycerol 3-phosphate + Nicotinamide adenine dinucleotide  (cytosol)
   Genes: USA300HOU_RS07540
   Rhea 11092, 11093; KEGG R00842; MetaNetX MNXR99876

143. Glycerol 3 phosphate dehydrogenase  menaquinone 7 (G3PD4)
   Glycerol 3-phosphate + Menaquinone 7 -> Dihydroxyacetone phosphate + Menaquinol 7  (cytosol)
   Genes: USA300HOU_RS06550
   MetaNetX MNXR99879

144. Glycerol-3-phosphate dehydrogenase (NADP) (G3PD2), EC 1.1.1.94
   Dihydroxyacetone phosphate + H+ + Nicotinamide adenine dinucleotide phosphate - reduced -> Glycerol 3-phosphate + Nicotinamide adenine dinucleotide phosphate  (cytosol)
   Genes: USA300HOU_RS07540
   Rhea 11096, 11099; KEGG R00844; MetaNetX MNXR99877

145. Alcohol dehydrogenase (glycerol) (ALCD19), EC 1.1.1.72, 1.1.1.21
   D-Glyceraldehyde + H+ + Nicotinamide adenine dinucleotide - reduced <-> Glycerol + Nicotinamide adenine dinucleotide  (cytosol)
   Genes: USA300HOU_RS00795 or USA300HOU_RS03215 or USA300HOU_RS12825 or USA300HOU_RS00275
   Rhea 30029, 30027; KEGG R01036; MetaNetX MNXR95709

146. Glycerol transport via channel (GLYCt)
   Glycerol [cytosol] <-> Glycerol [extracellular space]
   Genes: USA300HOU_RS06535 and USA300HOU_RS06540
   Rhea 29676, 29678; MetaNetX MNXR100343

147. Glycerol kinase (reversible) (GLYK1)
   ATP + Glycerol -> ADP + Glycerol 3-phosphate  (cytosol)
   Genes: USA300HOU_RS06545

148. Glyceraldehyde facilitated diffusion (GLYALDt)
   D-Glyceraldehyde [extracellular space] <-> D-Glyceraldehyde [cytosol]
   Genes: USA300HOU_RS06535 and USA300HOU_RS06540
   MetaNetX MNXR100311

149. Transport by Glut-5 Transporter into Extracellular Space (GLCRt1)
   D-Glucarate [extracellular space] <-> D-Glucarate [cytosol]

150. Glucarate dehydratase (GLCRD), EC 4.2.1.40
   D-Glucarate -> 5-Dehydro-4-deoxy-D-glucarate + H2O  (cytosol)
   Rhea 14574, 14576; KEGG R02752; MetaNetX MNXR100220

151. 5-dehydro-4-deoxyglucarate aldolase (GLCRAL), EC 4.1.2.20
   5-Dehydro-4-deoxy-D-glucarate -> 2-Hydroxy-3-oxopropanoate + Pyruvate  (cytosol)
   Rhea 27727, 27726; KEGG R02754; MetaNetX MNXR100219

152. Tartronate semialdehyde reductase (TRSARr), EC 1.1.1.60
   2-Hydroxy-3-oxopropanoate + H+ + Nicotinamide adenine dinucleotide - reduced <-> (R)-Glycerate + Nicotinamide adenine dinucleotide  (cytosol)
   Rhea 18846, 18845; KEGG R01745; MetaNetX MNXR100682

153. Glycerate kinase (GLYCK_1)
   ATP + (R)-Glycerate -> 3-Phospho-D-glycerate + ADP  (cytosol)
   Genes: USA300HOU_RS04015 or USA300HOU_RS13175

154. Hydroxypyruvate reductase (NADH) (HPYRRx), EC 1.1.1.26, 1.1.1.29, 1.1.1.81
   H+ + Hydroxypyruvate + Nicotinamide adenine dinucleotide - reduced <-> (R)-Glycerate + Nicotinamide adenine dinucleotide  (cytosol)
   Genes: USA300HOU_RS12475
   Rhea 17906, 17907; KEGG R01388; MetaNetX MNXR100325

155. Hydroxypyruvate reductase (NADH) (HPYRRx_1)
   (R)-Glycerate + Nicotinamide adenine dinucleotide -> H+ + Hydroxypyruvate + Nicotinamide adenine dinucleotide - reduced  (cytosol)
   Genes: USA300HOU_RS04605 or USA300HOU_RS12475

156. NAD diphosphatase, peroxisomal (NADDPp_1)
   H2O + Nicotinamide adenine dinucleotide <-> AMP + NMN  (cytosol)
   Genes: ligA [USA300HOU_RS10340]

157. Glycerophosphodiester phosphodiesterase (Glycerophosphocholine) (GPDDA1_1)
   Sn-Glycero-3-phosphocholine + H2O -> Choline + Glycerol 3-phosphate + H+  (extracellular space)
   Genes: USA300HOU_RS00150 or USA300HOU_RS04760 or USA300HOU_RS09130 or USA300HOU_RS05595 or USA300HOU_RS01165

158. Glycerol-3-phosphate : phosphate antiporter (GLYC3Pt6)
   Glycerol 3-phosphate [extracellular space] + Phosphate [cytosol] -> Glycerol 3-phosphate [cytosol] + Phosphate [extracellular space]
   Genes: USA300HOU_RS01130 or USA300HOU_RS01785
   Rhea 29016, 29015; MetaNetX MNXR100321

159. Glycerophosphodiester phosphodiesterase (Glycerophosphoethanolamine) (GPDDA2_1)
   Glycerophosphoglycerol + H2O -> Glycerol 3-phosphate + Glycerol + H+  (extracellular space)
   Genes: USA300HOU_RS00150 or USA300HOU_RS04760 or USA300HOU_RS09130 or USA300HOU_RS05595 or USA300HOU_RS01165

160. Glycerophosphodiester phosphodiesterase (Glycerophosphoserine) (GPDDA3_1)
   Glycerophosphoserine + H2O -> Glycerol 3-phosphate + H+ + L-Serine  (extracellular space)
   Genes: USA300HOU_RS00150 or USA300HOU_RS04760 or USA300HOU_RS09130 or USA300HOU_RS05595 or USA300HOU_RS01165

161. Glycerophosphodiester phosphodiesterase (Glycerophosphoglycerol) (GPDDA4_1)
   Glycerophosphoglycerol [extracellular space] + H2O [cytosol] -> Glycerol 3-phosphate [cytosol] + Glycerol [cytosol] + H+ [cytosol]
   Genes: USA300HOU_RS00150 or USA300HOU_RS04760 or USA300HOU_RS09130 or USA300HOU_RS05595 or USA300HOU_RS01165

162. Glycerophosphodiester phosphodiesterase (Glycerophosphoinositol) (GPDDA5), EC 3.1.4.44
   Sn-Glycero-3-phospho-1-inositol + H2O -> Glycerol 3-phosphate + H+ + Myo-Inositol  (cytosol)
   Genes: USA300HOU_RS00150 or USA300HOU_RS04760 or USA300HOU_RS09130 or USA300HOU_RS05595 or USA300HOU_RS01165
   Rhea 16502, 16501; KEGG R01193; MetaNetX MNXR100414

163. 2-oxoisovalerate dehydrogenase (acylating; 4-methyl-2-oxopentaoate) (OIVD1r), EC 1.2.1.25
   4-Methyl-2-oxopentanoate + Coenzyme A + Nicotinamide adenine dinucleotide <-> CO2 + Isovaleryl-CoA + Nicotinamide adenine dinucleotide - reduced  (cytosol)
   Genes: USA300HOU_RS08110 and USA300HOU_RS08100 and USA300HOU_RS08105
   Rhea 25179, 25180; KEGG R01651; MetaNetX MNXR102172

164. 2-oxoisovalerate dehydrogenase (acylating; 3-methyl-2-oxobutanoate) (OIVD2), EC 1.2.1.25
   3-Methyl-2-oxobutanoate + Coenzyme A + Nicotinamide adenine dinucleotide -> CO2 + Isobutyryl-CoA + Nicotinamide adenine dinucleotide - reduced  (cytosol)
   Genes: USA300HOU_RS08110 and USA300HOU_RS08100 and USA300HOU_RS08105
   Rhea 13997, 13999; KEGG R01210; MetaNetX MNXR102173

165. Acyl CoA dehydrogenase  isobutyryl CoA (ACOADH2), EC 1.3.99.2
   2 Isobutyryl-CoA + O2 -> 2 2-Methylprop-2-enoyl-CoA + 2 H2O  (cytosol)
   Genes: USA300HOU_RS12370
   MetaNetX MNXR95362

166. 2-oxoisovalerate dehydrogenase (acylating; 3-methyl-2-oxopentanoate) (OIVD3), EC 1.2.1.25
   (S)-3-Methyl-2-oxopentanoate + Coenzyme A + Nicotinamide adenine dinucleotide -> 2-Methylbutanoyl-CoA + CO2 + Nicotinamide adenine dinucleotide - reduced  (cytosol)
   Genes: USA300HOU_RS08110 and USA300HOU_RS08100 and USA300HOU_RS08105
   Rhea 30907, 30908; MetaNetX MNXR102174